Organism: Mycobacterium leprae (strain TN)

Member: Glucose-1-phosphate adenylyltransferase, gene glgC (ML1069), UniProt Q9CCA8, EC 2.7.7.27
  alpha-D-glucose 1-phosphate + ATP + H(+) = ADP-alpha-D-glucose + diphosphate [RHEA:12120]
  Function: Involved in the biosynthesis of ADP-glucose, a building block, required in the biosynthesis of maltose-1-phosphate (M1P) and in the elongation reactions to produce linear alpha-1,4-glucans. Catalyzes the reaction between ATP and alpha-D-glucose 1-phosphate (G1P) to produce pyrophosphate and ADP-Glc.
  Evidence for the pathway: by sequence model

Pathway: glycogen biosynthesis (glycan biosynthesis) in Mycobacterium leprae (strain TN).
